Curated chemical-gene interactions, Comparative Toxicogenomics Database
Organism: Homo sapiens

Interactions in context:
- the compound inhibits the reaction [Glucose inhibits the reaction [[KCNMA1 protein binds to KCNMB1 protein] which results in decreased expression of BCL2 protein]] (PMID 21413024)
- the compound inhibits the reaction [Oxygen deficiency results in increased expression of FLT1 protein] (PMID 25371888)
- paxilline inhibits the reaction [the compound inhibits the reaction [Oxygen deficiency results in increased expression of FLT1 protein]] (PMID 25371888)
- the compound binds to and results in increased activity of KCNMA1 protein (PMID 21413024)
- the compound inhibits the reaction [Glucose results in decreased activity of [KCNMA1 protein binds to KCNMB1 protein]] (PMID 21413024)

Effects on cell and tissue processes:
- iberiotoxin inhibits the reaction [the compound inhibits the reaction [TNF results in increased apoptotic DNA fragmentation]], in Neural Crest, Cell Line, Tumor (PMID 12807996)
- the compound inhibits the reaction [TNF results in increased apoptotic DNA fragmentation], in Neural Crest, Cell Line, Tumor (PMID 12807996)
- the compound inhibits the reaction [Glucose inhibits the reaction [[KCNMA1 protein binds to KCNMB1 protein] which results in increased calcium-mediated signaling]], in HEK293 Cells (PMID 21413024)
- the compound inhibits the reaction [Glucose inhibits the reaction [[KCNMA1 protein binds to KCNMB1 protein] which results in decreased cell population proliferation]], in HEK293 Cells (PMID 21413024)
- the compound inhibits the reaction [Glucose inhibits the reaction [[KCNMA1 protein binds to KCNMB1 protein] which results in increased mitochondrial depolarization]], in HEK293 Cells, Mitochondria (PMID 21413024)
- the compound inhibits the reaction [Glucose inhibits the reaction [[KCNMA1 protein binds to KCNMB1 protein] which results in increased positive regulation of apoptotic DNA fragmentation]], in HEK293 Cells (PMID 21413024)
- the compound inhibits the reaction [Glucose inhibits the reaction [[KCNMA1 protein binds to KCNMB1 protein] which results in increased positive regulation of apoptotic process]], in HEK293 Cells (PMID 21413024)
- the compound promotes the reaction [[KCNMA1 protein binds to KCNMB1 protein] which results in increased positive regulation of apoptotic process], in HEK293 Cells (PMID 21413024)
- the compound inhibits the reaction [Glucose inhibits the reaction [[KCNMA1 protein binds to KCNMB1 protein] which results in increased positive regulation of large conductance calcium-activated potassium channel activity]], in HEK293 Cells (PMID 21413024)

Compound: NS 1619 (MeSH C086491)
